RPS6KB1: innate immunity interactions
Curated in InnateDB. Organism: Homo sapiens.

APP physically associates with RPS6KB1 (physical association). protein array, PMID 21832049
VDR physically associates with phospho-Thr-389-RPS6KB1 (physical association). coimmunoprecipitation, epithelial cell, colorectal adenocarcinoma cell line, PMID 12036952